# Rprd1b (regulation of nuclear pre-mRNA domain containing 1B)

Organism: Mus musculus
Source: PhosphoSitePlus regulatory sites

Modified sites with a known effect (1):
- S145 phosphorylation: KAAEEKKsLKRTFQQ | function: molecular association, regulation | process: cell cycle regulation; carcinogenesis, induced; cell growth, induced; transcription, induced; cytoskeletal reorganization | protein binding: AurB (induced) | note: regulate the expression of cyclin B1 in gastric cancer | PMID 30518842

Protein type: Motility/polarity/chemotaxis
UniProt: Q9CSU0
